MIBiG BGC0000946: vibrioferrin

Organism: Vibrio parahaemolyticus (NCBI taxon 670)
Biosynthetic class: other
Locus: AB082123.1
Annotation: completeness unknown, quality questionable.

Compounds
- vibrioferrin: C16H22N2O12, 434.1173 Da; SMILES O=C1CCC(O)(C(O)=O)N1[C@@H](C)C(NCCOC(C[C@](C(O)=O)(O)CC(O)=O)=O)=O; bioactivity: siderophore; database ids pubchem:197680

Genes, in cluster order
- pvsA (BAC16544.1; 403 aa, + strand): vibrioferrin biosynthesis protein PvsA
- pvsB (BAC16545.1; 610 aa, + strand): vibrioferrin biosynthesis protein PvsB. predicted role: biosynthetic; domains IucA_IucC
- pvsC (BAC16546.1; 401 aa, + strand): multi-drug efflux pump homolog PvsC
- pvsD (BAC16547.1; 609 aa, + strand): vibrioferrin biosynthesis protein PvsD. predicted role: biosynthetic; domains IucA_IucC
- pvsE (BAC16548.1; 400 aa, + strand): vibrioferrin biosynthesis protein PvsE. predicted role: biosynthetic, additional; domains Orn_Arg_deC_N, Orn_DAP_Arg_deC

References: PMID 14617658